Ortholog: cyclin D1/2/4, plant
KEGG ortholog K18810
Symbol: CYCD1_2_4

[Functional classification]
- KEGG Orthology (KO) > Not Included in Pathway or Brite > Unclassified: signaling and cellular processes > Signaling proteins

[Genes in model organisms]
- Arabidopsis thaliana (thale cress): CYCD1;1, CYCD2;1, CYCD4;2, CYCD4;1
- Oryza sativa japonica (Japanese rice): 112938241, CYCD3-1, CYCD2-2, CYCD4-2, CYCD2-1, CYCD4-1, 9271619, 9272445

[References]
- Soni R et al. A family of cyclin D homologs from plants differentially controlled by growth regulators and containing the conserved retinoblastoma protein interaction motif. Plant Cell 7:85-103 (1995) PMID:7696881
- De Veylder L et al. A new D-type cyclin of Arabidopsis thaliana expressed during lateral root primordia formation. Planta 208:453-62 (1999) doi:10.1007/s004250050582
- Kono A et al. A distinct type of cyclin D, CYCD4;2, involved in the activation of cell division in Arabidopsis. Plant Cell Rep 25:540-5 (2006) doi:10.1007/s00299-005-0075-4
